Caption: DEGs in the auxin signaling pathway in response to freezing stress. The grids (from left to right) refer to the expression level of DEGs in CsL and CtW under different temperature (20 °C, − 2 °C, − 3 °C and − 4 °C) conditions
Paper: Identification of key gene networks related to the freezing resistance of apricot kernel pistils by integrating hormone phenotypes and transcriptome profiles. Xiaojuan Liu, et al. BMC Plant Biol. 2022;22:531. PMC9664786, F5
Pathway figure: Identification of key gene networks related to the freezing resistance of apricot kernel pistils by integrating hormone phenotypes and transcriptome profiles
